Ortholog: dehydrogenase
KEGG ortholog K20587
Symbol: livY

Reactions catalysed:
* Paromomycin II <=> 5'''-epi-Lividomycin B (R11287)

Pathways:
* Neomycin, kanamycin and gentamicin biosynthesis (map00524)
* Biosynthesis of secondary metabolites (map01110)
